Pathway figure: SidF, a dual substrate N5-acetyl-N5-hydroxy-L-ornithine transacetylase involved in Aspergillus fumigatus siderophore biosynthesis
Paper: SidF, a dual substrate N5-acetyl-N5-hydroxy-L-ornithine transacetylase involved in Aspergillus fumigatus siderophore biosynthesis. Thanalai Poonsiri, et al. J Struct Biol X. 2025 Jun;11(NA). PMC11751504, F1

Caption: A. fumigatus siderophore biosynthetic pathway. Involved enzymes are boxed in blue and described in the text. Siderphores are boxed in brown. Red arrows denote SidF function identified in this study. Peroxisome and cytoplasm are shaded in purple and yellow, respectively. Adapted from “Plant cell with organelles”, by BioRender.com (2024). Retrieved from https://app.biorender.com/biorender-templates. Created with BioRender.com. / Mahidol University
